MNXR113957: protein acetyllysine N-acetyltransferase

Reaction: H(+) + nicotinamide + Histone-L-lysine + 2''-O-acetyl-ADP-D-ribose = Histone N6-acetyl-L-lysine + NAD(+) + H2O
Mass and charge balanced.
Compounds:
- H(+) (MNXM1; mnx:PROTON), H, charge 1, SMILES [H+]
- nicotinamide (MNXM216; chebi:17154), C6H6N2O, charge 0, SMILES NC(=O)C1=CC=CN=C1
- Histone-L-lysine (MNXM729230; keggC:C02415), C7H13N3O2*2, charge 0, SMILES [*]NC(=O)[C@H](CCCCN)NC([*])=O
- 2''-O-acetyl-ADP-D-ribose (MNXM732228; chebi:83767), C17H23N5O15P2, charge -2, SMILES CC(=O)O[C@H]1C(O)O[C@H](COP(=O)([O-])OP(=O)([O-])OC[C@H]2O[C@@H](N3C=NC4=C(N)N=CN=C43)[C@H](O)[C@@H]2O)[C@H]1O
- Histone N6-acetyl-L-lysine (MNXM4614; keggC:C01997), C9H15N3O3*2, charge 0, SMILES [*]NC(=O)[C@H](CCCCNC(C)=O)NC([*])=O
- NAD(+) (MNXM8; chebi:57540), C21H26N7O14P2, charge -1, SMILES NC(=O)C1=CC=C[N+]([C@@H]2O[C@H](COP(=O)([O-])OP(=O)([O-])OC[C@H]3O[C@@H](N4C=NC5=C4N=CN=C5N)[C@H](O)[C@@H]3O)[C@@H](O)[C@H]2O)=C1
- H2O (WATER; mnx:WATER), H2O, charge 0, SMILES [H]O[H]
EC numbers: 2.3.1.286 (protein acetyllysine N-acetyltransferase)

The same reaction in each source database:
- KEGG R10633: NAD+ + Histone N6-acetyl-L-lysine + H2O <=> Nicotinamide + Histone-L-lysine + O-Acetyl-ADP-ribose + H+
